Biomass and maintenance functions in Escherichia coli str. K-12 substr. DH10B
Subsystem of iECDH10B_1368, a genome-scale metabolic model of Escherichia coli str. K-12 substr. DH10B. It holds 4 reactions and 2 genes.

reaction | equation | compartment | EC | gene rule | PMID
E. coli biomass objective function (iJO1366) - WT - with 53.95 GAM estimate | 0.000223 10-Formyltetrahydrofolate [cytosol] + 0.000223 2-Demethylmenaquinol 8 [cytosol] + 2.5e-05 [2Fe-2S] iron-sulfur cluster [cytosol] + 0.000248 [4Fe-4S] iron-sulfur cluster [cytosol] + 0.000223 5-Methyltetrahydrofolate [cytosol] + 0.000279 Acetyl-CoA [cytosol] + 0.000223 Adenosylcobalamin [cytosol] + 0.499149 L-Alanine [cytosol] + 0.000223 S-Adenosyl-L-methionine [cytosol] + 0.28742 L-Arginine [cytosol] + 0.234232 L-Asparagine [cytosol] + 0.234232 L-Aspartate [cytosol] + 54.12 ATP [cytosol] + 0.000116 Bis-molybdopterin guanine dinucleotide [cytosol] + 2e-06 Biotin [cytosol] + 0.004952 Calcium [cytosol] + 0.000223 Chorismate [cytosol] + 0.004952 Chloride [cytosol] + 0.002944 Cardiolipin (tetrahexadecanoyl, n-C16:0) [periplasm] + 0.00229 Cardiolipin (tetrahexadec-9-enoyl, n-C16:1) [periplasm] + 0.00118 Cardiolipin (tetraoctadec-11-enoyl, n-C18:1) [periplasm] + 0.000168 CoA [cytosol] + 2.4e-05 Co2+ [cytosol] + 0.008151 Core oligosaccharide lipid A [extracellular space] + 0.129799 CTP [cytosol] + 0.000674 Copper [cytosol] + 0.088988 L-Cysteine [cytosol] + 0.024805 DATP [cytosol] + 0.025612 DCTP [cytosol] + 0.025612 DGTP [cytosol] + 0.024805 DTTP [cytosol] + 0.000223 Enterochelin [cytosol] + 0.000223 FAD [cytosol] + 0.006388 Fe2+ [cytosol] + 0.007428 Iron (Fe3+) [cytosol] + 0.255712 L-Glutamine [cytosol] + 0.255712 L-Glutamate [cytosol] + 0.595297 Glycine [cytosol] + 0.154187 Glycogen [cytosol] + 0.000223 Reduced glutathione [cytosol] + 0.209121 GTP [cytosol] + 48.7529 H2O [cytosol] + 0.000223 Heme O [cytosol] + 0.092056 L-Histidine [cytosol] + 0.282306 L-Isoleucine [cytosol] + 0.18569 Potassium [cytosol] + 0.437778 L-Leucine [cytosol] + 3e-06 Lipoate (protein bound) [cytosol] + 0.333448 L-Lysine [cytosol] + 3.1e-05 Malonyl CoA [cytosol] + 0.149336 L-Methionine [cytosol] + 0.008253 Magnesium [cytosol] + 0.000223 5,10-Methylenetetrahydrofolate [cytosol] + 0.000658 Manganese [cytosol] + 7e-06 Molybdate [cytosol] + 7e-06 Molybdopterin cytosine dinucleotide [cytosol] + 7e-06 Molybdopterin guanine dinucleotide [cytosol] + 0.000223 Menaquinol 8 [cytosol] + 0.001345 Two linked disacharide tripeptide murein units (uncrosslinked, middle of chain) [periplasm] + 0.000605 Two disacharide linked murein units, tripeptide crosslinked tetrapeptide (A2pm->D-ala) (middle of chain) [periplasm] + 0.005381 Two linked disacharide tetrapeptide murein units (uncrosslinked, middle of chain) [periplasm] + 0.005448 Two disacharide linked murein units, tetrapeptide corsslinked tetrapeptide (A2pm->D-ala) (middle of chain) [periplasm] + 0.000673 Three disacharide linked murein units (tetrapeptide crosslinked tetrapeptide (A2pm->D-ala) & tetrapeptide corsslinked tetrapeptide (A2pm->D-ala)) (middle of chain) [periplasm] + 0.001787 NAD+ [cytosol] + 4.5e-05 NADH [cytosol] + 0.000112 NADP+ [cytosol] + 0.000335 NADPH [cytosol] + 0.012379 Ammonium [cytosol] + 0.000307 Nickel [cytosol] + 0.012366 Phosphatidylethanolamine (dihexadecanoyl, n-C16:0) [cytosol] + 0.031798 Phosphatidylethanolamine (dihexadecanoyl, n-C16:0) [periplasm] + 0.009618 Phosphatidylethanolamine (dihexadec-9enoyl, n-C16:1) [cytosol] + 0.024732 Phosphatidylethanolamine (dihexadec-9enoyl, n-C16:1) [periplasm] + 0.004957 Phosphatidylethanolamine (dioctadec-11-enoyl, n-C18:1) [cytosol] + 0.012747 Phosphatidylethanolamine (dioctadec-11-enoyl, n-C18:1) [periplasm] + 0.005707 Phosphatidylglycerol (dihexadecanoyl, n-C16:0) [cytosol] + 0.004892 Phosphatidylglycerol (dihexadecanoyl, n-C16:0) [periplasm] + 0.004439 Phosphatidylglycerol (dihexadec-9-enoyl, n-C16:1) [cytosol] + 0.003805 Phosphatidylglycerol (dihexadec-9-enoyl, n-C16:1) [periplasm] + 0.002288 Phosphatidylglycerol (dioctadec-11-enoyl, n-C18:1) [cytosol] + 0.001961 Phosphatidylglycerol (dioctadec-11-enoyl, n-C18:1) [periplasm] + 0.180021 L-Phenylalanine [cytosol] + 0.000223 Protoheme [cytosol] + 0.214798 L-Proline [cytosol] + 0.03327 Putrescine [cytosol] + 0.000223 Pyridoxal 5'-phosphate [cytosol] + 0.000223 Ubiquinol-8 [cytosol] + 0.000223 Riboflavin [cytosol] + 0.209684 L-Serine [cytosol] + 0.000223 Siroheme [cytosol] + 0.004126 Sulfate [cytosol] + 0.006744 Spermidine [cytosol] + 9.8e-05 Succinyl-CoA [cytosol] + 0.000223 5,6,7,8-Tetrahydrofolate [cytosol] + 0.000223 Thiamine diphosphate [cytosol] + 0.246506 L-Threonine [cytosol] + 0.055234 L-Tryptophan [cytosol] + 0.133993 L-Tyrosine [cytosol] + 5.5e-05 Undecaprenyl diphosphate [cytosol] + 0.140101 UTP [cytosol] + 0.411184 L-Valine [cytosol] + 0.000324 Zinc [cytosol] → 53.95 ADP [cytosol] + 53.95 H+ [cytosol] + 53.9459 Phosphate [cytosol] + 0.749831 Diphosphate [cytosol] | several | - | - | -
E. coli biomass objective function (iJO1366) - core - with 53.95 GAM estimate | 0.000223 10-Formyltetrahydrofolate [cytosol] + 2.6e-05 [2Fe-2S] iron-sulfur cluster [cytosol] + 0.000223 2-Octaprenyl-6-hydroxyphenol [cytosol] + 0.00026 [4Fe-4S] iron-sulfur cluster [cytosol] + 0.513689 L-Alanine [cytosol] + 0.000223 S-Adenosyl-L-methionine [cytosol] + 0.295792 L-Arginine [cytosol] + 0.241055 L-Asparagine [cytosol] + 0.241055 L-Aspartate [cytosol] + 54.1248 ATP [cytosol] + 0.000122 Bis-molybdopterin guanine dinucleotide [cytosol] + 2e-06 Biotin [cytosol] + 0.005205 Calcium [cytosol] + 0.005205 Chloride [cytosol] + 0.000576 CoA [cytosol] + 2.5e-05 Co2+ [cytosol] + 0.133508 CTP [cytosol] + 0.000709 Copper [cytosol] + 0.09158 L-Cysteine [cytosol] + 0.026166 DATP [cytosol] + 0.027017 DCTP [cytosol] + 0.027017 DGTP [cytosol] + 0.026166 DTTP [cytosol] + 0.000223 FAD [cytosol] + 0.006715 Fe2+ [cytosol] + 0.007808 Iron (Fe3+) [cytosol] + 0.26316 L-Glutamine [cytosol] + 0.26316 L-Glutamate [cytosol] + 0.612638 Glycine [cytosol] + 0.215096 GTP [cytosol] + 48.6015 H2O [cytosol] + 0.094738 L-Histidine [cytosol] + 0.290529 L-Isoleucine [cytosol] + 0.195193 Potassium [cytosol] + 0.019456 KDO(2)-lipid IV(A) [extracellular space] + 0.450531 L-Leucine [cytosol] + 0.343161 L-Lysine [cytosol] + 0.153686 L-Methionine [cytosol] + 0.008675 Magnesium [cytosol] + 0.000223 5,10-Methylenetetrahydrofolate [cytosol] + 0.000691 Manganese [cytosol] + 7e-06 Molybdate [cytosol] + 0.013894 Two disacharide linked murein units, pentapeptide crosslinked tetrapeptide (A2pm->D-ala) (middle of chain) [periplasm] + 0.001831 NAD+ [cytosol] + 0.000447 NADP+ [cytosol] + 0.013013 Ammonium [cytosol] + 0.000323 Nickel [cytosol] + 0.017868 Phosphatidylethanolamine (dihexadecanoyl, n-C16:0) [cytosol] + 0.045946 Phosphatidylethanolamine (dihexadecanoyl, n-C16:0) [periplasm] + 0.054154 Phosphatidylethanolamine (dihexadec-9enoyl, n-C16:1) [cytosol] + 0.02106 Phosphatidylethanolamine (dihexadec-9enoyl, n-C16:1) [periplasm] + 0.185265 L-Phenylalanine [cytosol] + 0.000223 Protoheme [cytosol] + 0.221055 L-Proline [cytosol] + 0.000223 Pyridoxal 5'-phosphate [cytosol] + 0.000223 Riboflavin [cytosol] + 0.215792 L-Serine [cytosol] + 0.000223 Siroheme [cytosol] + 0.004338 Sulfate [cytosol] + 0.000223 5,6,7,8-Tetrahydrofolate [cytosol] + 0.000223 Thiamine diphosphate [cytosol] + 0.253687 L-Threonine [cytosol] + 0.056843 L-Tryptophan [cytosol] + 0.137896 L-Tyrosine [cytosol] + 5.5e-05 Undecaprenyl diphosphate [cytosol] + 0.144104 UTP [cytosol] + 0.423162 L-Valine [cytosol] + 0.000341 Zinc [cytosol] → 53.95 ADP [cytosol] + 53.95 H+ [cytosol] + 53.9457 Phosphate [cytosol] + 0.773903 Diphosphate [cytosol] | several | - | - | -
ATP maintenance requirement | ATP + H2O → ADP + H+ + Phosphate | cytosol | 3.6.1.5, 3.6.3.34, 3.6.3.20, 3.6.3.53, 3.6.3.8, 3.6.3.32, 3.6.4.12, 3.6.3.48, 3.6.3.40, 3.6.3.9, 3.6.3.23, 3.6.3.22, 3.6.3.54, 3.6.3.1, 3.6.1.8, 3.6.3.29, 3.6.3.17, 3.6.3.50, 3.6.3.39, 3.6.3.19, 3.6.3.4, 3.6.3.35, 3.6.3.16, 3.6.4.4, 3.6.3.37, 3.6.4.8, 3.6.3.31, 3.6.3.6, 3.6.4.5, 3.6.3.52, 3.6.3.2, 3.6.3.14, 3.6.3.51, 3.6.3.25, 3.6.3.38, 3.6.3.33, 3.6.3.43, 3.6.4.10, 3.6.4.13, 3.6.3.3, 3.6.3.10, 3.6.3.24, 3.6.3.44, 3.6.3.15, 3.6.3.5, 3.6.1.3, 3.6.1.15, 3.6.4.2, 3.6.4.3, 3.6.3.42, 3.6.3.11, 3.6.3.28, 3.6.3.30, 3.6.4.1, 3.6.4.11, 3.6.3.47, 3.6.4.6, 3.6.3.36, 3.6.3.21, 3.6.3.12, 3.6.3.18, 3.6.3.26, 3.6.3.27, 3.6.3.7, 3.6.4.9, 3.6.4.7, 3.6.3.46, 3.6.3.41, 3.6.3.49 | - | -
Nucleoside-triphosphatase (ATP) | ATP + H2O → ADP + H+ + Phosphate | cytosol | 3.6.1.5, 3.6.3.34, 3.6.3.20, 3.6.3.53, 3.6.3.8, 3.6.3.32, 3.6.4.12, 3.6.3.48, 3.6.3.40, 3.6.3.9, 3.6.3.23, 3.6.3.22, 3.6.3.54, 3.6.3.1, 3.6.1.8, 3.6.3.29, 3.6.3.17, 3.6.3.50, 3.6.3.39, 3.6.3.19, 3.6.3.4, 3.6.3.35, 3.6.3.16, 3.6.4.4, 3.6.3.37, 3.6.4.8, 3.6.3.31, 3.6.3.6, 3.6.4.5, 3.6.3.52, 3.6.3.2, 3.6.3.14, 3.6.3.51, 3.6.3.25, 3.6.3.38, 3.6.3.33, 3.6.3.43, 3.6.4.10, 3.6.4.13, 3.6.3.3, 3.6.3.10, 3.6.3.24, 3.6.3.44, 3.6.3.15, 3.6.3.5, 3.6.1.3, 3.6.1.15, 3.6.4.2, 3.6.4.3, 3.6.3.42, 3.6.3.11, 3.6.3.28, 3.6.3.30, 3.6.4.1, 3.6.4.11, 3.6.3.47, 3.6.4.6, 3.6.3.36, 3.6.3.21, 3.6.3.12, 3.6.3.18, 3.6.3.26, 3.6.3.27, 3.6.3.7, 3.6.4.9, 3.6.4.7, 3.6.3.46, 3.6.3.41, 3.6.3.49 | hscC [ECDH10B_0611] or rsgA [ECDH10B_4356] | -